beta-amyrin 24-hydroxylase
Rhea reaction RHEA:30991

Enzyme classification: EC 1.14.14.134, beta-amyrin 24-hydroxylase
Equation: beta-amyrin + reduced [NADPH--hemoprotein reductase] + O2 = 24-hydroxy-beta-amyrin + oxidized [NADPH--hemoprotein reductase] + H2O + H(+)
Left side:
- beta-amyrin [β-amyrin]: CHEBI:10352; formula C30H50O, charge 0; SMILES CC1(C)CC[C@]2(C)CC[C@]3(C)C(=CC[C@@H]4[C@@]5(C)CC[C@H](O)C(C)(C)[C@@H]5CC[C@]43C)[C@@H]2C1
- reduced [NADPH--hemoprotein reductase]: GENERIC:11964; reactive part FMNH2 (CHEBI:57618)
- O2 [dioxygen]: CHEBI:15379; formula O2, charge 0; SMILES O=O
Right side:
- 24-hydroxy-beta-amyrin [24-hydroxy-β-amyrin]: CHEBI:62459; formula C30H50O2, charge 0; SMILES CC1(C)CC[C@]2(C)CC[C@]3(C)C(=CC[C@@H]4[C@@]5(C)CC[C@H](O)[C@](C)(CO)[C@@H]5CC[C@]43C)[C@@H]2C1
- oxidized [NADPH--hemoprotein reductase]: GENERIC:11965; reactive part FMN (CHEBI:58210)
- H2O [water]: CHEBI:15377; formula H2O, charge 0; SMILES O
- H(+) [hydron]: CHEBI:15378; formula H, charge 1; SMILES [H+]
Reaction SMILES (left to right): [H][C@]12CC=C3[C@]4([H])CC(C)(C)CC[C@]4(C)CC[C@@]3(C)[C@]1(C)CC[C@@]1([H])C(C)(C)[C@@H](O)CC[C@]21C.CC1=C(C)C=C2C(=C1)NC1=C(NC(=O)NC1=O)N2C[C@H](O)[C@H](O)[C@H](O)COP(=O)([O-])[O-].O=O>>[H][C@]12CC=C3[C@]4([H])CC(C)(C)CC[C@]4(C)CC[C@@]3(C)[C@]1(C)CC[C@]1([H])[C@]2(C)CC[C@H](O)[C@]1(C)CO.CC1=C(C)C=C2C(=C1)/N=C1/C(=O)[N-]C(=O)N=C1N2C[C@H](O)[C@H](O)[C@H](O)COP(=O)([O-])[O-].[H]O[H].[H+]
Status: approved, chemically balanced.
Cross-references: MetaCyc RXN-8082; KEGG R09604

Enzymes curated in Swiss-Prot (1 proteins, 1 organisms):
- Glycine max (Soybean) (Glycine hispida): CYP93E1, Beta-amyrin 24-hydroxylase (Q9XHC6; experimental; PMID:16478469)

Literature: PMID:16478469
